ribosomal RNA-processing protein 12
KEGG ortholog K14794
Symbol: RRP12

Diseases
  Familial idiopathic basal ganglia calcification (H01574)

Functional classification
  KEGG Orthology (KO) > Brite Hierarchies > Protein families: genetic information processing > Ribosome biogenesis
  Ribosome biogenesis > Eukaryotic type > 90S particles > Other 90S particles
  Ribosome biogenesis > Eukaryotic type > Pre-60S particles > Other pre-60S particles

Genes in model organisms
  Homo sapiens (human): RRP12
  Mus musculus (house mouse): Rrp12
  Drosophila melanogaster (fruit fly): CG2691
  Caenorhabditis elegans (nematode): Y46E12BL.2
  Saccharomyces cerevisiae (budding yeast): RRP12
  Arabidopsis thaliana (thale cress): AT2G34357, AT4G23540
  Rattus norvegicus (rat): Rrp12
  Danio rerio (zebrafish): rrp12
  Schizosaccharomyces pombe (fission yeast): rrp12
  Oryza sativa japonica (Japanese rice): 136354933, 4330930

References
  Oeffinger M et al. A pre-ribosome-associated HEAT-repeat protein is required for export of both ribosomal subunits. Genes Dev 18:196-209 (2004) doi:10.1101/gad.285604
